SynGO synapse annotation of Kcnh1
GO-CAM causal activity model. Organism: Mus musculus.
Rationale: 25556795 Fig 1, Voltage clamp experiments showing voltage-gated potassium-channel function. 25556795 Fig 6a-b,Increased paired pulse ratio (PPR) in KO. Biochemical process is inferred from: localisation of the channel and its general function, supported by changes in presynaptic function in the KO as a consequence of altered excitability. 6/2/2018 Pim - The in situ action of KCNH1 on membrane potential is not shown in the synapse itself. In stead, the authors show activity as VGPC in HEK cells (effects in situ on membrane potential could not be observed for reasons mentioned in the paper), show downstream effect on presynaptic calcium concentration (Fig.5) and SV exocytosis (Fig.6). Since the inference to 'voltage-gated ion channel activity involved in regulation of presynaptic membrane potential (GO:0099508)' is safely made, I approve of this annotation and created the secondary tems as well.. Experimental description: M&M: "Slices were prepared as described previously (Bao et al.2010). Briefly, KV10.1 KO mice and WT littermates (postnatal day (P)20-28) were ...." 6/2/2018 Pim - Overexpressed KCNH1 is of human species (traced back to PMID:15365094): "Here we describe the mechanism by which both drugs block human Eag1 (hEag1) channels"

Annotated activities:
1. activity of Kcnh1 [cell-based assay, genetically encoded fluorescent electrophysiology assay, knockout, over expression analysis, patch-clamp recording: PMID 25556795]
   part of: regulation of presynaptic cytosolic calcium ion concentration (occurs in parallel fiber to Purkinje cell synapse) [PMID 25556795]

Gene products: Kcnh1